Organism: Homo sapiens

Ligands in cell-cell communication lists:
LCN2 (Neutrophil gelatinase-associated lipocalin): listed by CellPhoneDB v5, ConnectomeDB2025, OmniPath ligrecextra; ligand-receptor; PMID 26635366, 17253959

Receptor: SLC22A17
Protein name: Solute carrier family 22 member 17